Reaction: H2O + Tyr-Ala-Ala <-> Tyrosine + Ala-Ala (SABIO-RK)

Ashbya gossypii: Xaa-Pro aminopeptidase (EC 3.4.11.9), AGOS_ACL028W (Q75CD7). Source: Structure of the human aminopeptidase XPNPEP3 and comparison of its in vitro activity with Icp55 orthologs: Insights into diverse cellular processes (PMID 28476889).
  - H2O + Tyr-Ala-Ala => Ala-Ala + Tyrosine; cofactor Mn2+; rate law Michaelis-Menten; recombinant; 55 °C; kcat 2.24 ± 0.06 s^-1, concentration(Tyr-Ala-Ala) 0.002 to 0.005 M, concentration(Mn2+) 0.001 M, Km(Tyr-Ala-Ala) 0.00065 ± 5e-05 M
Gibberella zeae: Xaa-Pro aminopeptidase (EC 3.4.11.9), FGRAMPH1_01T27409 (I1RY72). Source: Structure of the human aminopeptidase XPNPEP3 and comparison of its in vitro activity with Icp55 orthologs: Insights into diverse cellular processes (PMID 28476889).
  - Tyr-Ala-Ala + H2O => Tyrosine + Ala-Ala; cofactor Mn2+; rate law Michaelis-Menten; recombinant; 55 °C; concentration(Mn2+) 0.001 M, Km(Tyr-Ala-Ala) 0.00163 ± 8e-05 M, kcat 6.28 ± 0.13 s^-1, concentration(Tyr-Ala-Ala) 0.002 to 0.005 M
Homo sapiens: Xaa-Pro aminopeptidase (EC 3.4.11.9), XPNPEP3 (Q9NQH7). Source: Structure of the human aminopeptidase XPNPEP3 and comparison of its in vitro activity with Icp55 orthologs: Insights into diverse cellular processes (PMID 28476889).
  - Tyr-Ala-Ala + H2O => Ala-Ala + Tyrosine; cofactor Mn2+; rate law Michaelis-Menten; recombinant; 55 °C; concentration(Mn2+) 0.001 M, kcat 29.7 ± 1.5 s^-1, concentration(Tyr-Ala-Ala) 0.002 to 0.005 M, Km(Tyr-Ala-Ala) 0.0042 ± 0.00035 M
Xanthomonas campestris: Xaa-Pro aminopeptidase (EC 3.4.11.9), pepP (Q8P5S7). Source: Structure of the human aminopeptidase XPNPEP3 and comparison of its in vitro activity with Icp55 orthologs: Insights into diverse cellular processes (PMID 28476889).
  - Tyr-Ala-Ala + H2O => Ala-Ala + Tyrosine; cofactor Mn2+; rate law Michaelis-Menten; recombinant; 55 °C; kcat 1.14 ± 0.08 s^-1, concentration(Mn2+) 0.001 M, concentration(Tyr-Ala-Ala) 0.002 to 0.005 M, Km(Tyr-Ala-Ala) 0.00385 ± 0.00044 M